Simplified schematic of the PI3K pathway, which highlights the common targets for small molecule inhibitors
Combating pancreatic cancer with PI3K pathway inhibitors in the era of personalised medicine. James RW Conway, et al. Gut. 2019 Apr;68(4):742-758. PMC6580874, F3

Simplified schematic of the PI3K pathway, which highlights the common targets for small molecule inhibitors. Briefly, signalling from growth factors activates RTKs and recruits PI3K and other scaffold proteins to the cell membrane, where PIP2 is converted to PIP3. This recruits phosphoinositide-dependent kinase-1 (PDK1) and Akt to the membrane and leads to downstream signalling through the kinase activities of Akt. (1) Single-strand break repair is regulated primarily by PARP and inhibition of PARP can lead to genomic instability. (2) Double-stranded break repair is primarily regulated by a complex with BRCA2, which is lost in familial pancreatic cancer and some PDAC cases and can lead to genomic instability. Genomically unstable tumours require the PI3K pathway to maintain survival pathways and PI3K pathway inhibition may be an emerging option for patients with BRCA2 mutations or in combination with PARP inhibitors. More exhaustive pathway maps can be found in refs . P13K, phosphoinositide 3-kinase; RTKs, receptor tyrosine kinases.

Text mining of the figure suggests these Homo sapiens genes: PDK1, IRS1, PTEN, RICTOR, MTOR, MDM2, NDRG1, BRCA2
